Automatic matches of the figure's words to Homo sapiens gene names (unchecked): HAVCR2, JAK1, JAK2, JAK3, TYK2, TLR1, IL2, CD28, TRBV20OR9-2, TRA, TRB, TRD, TRG, PDCD1, RPL17, CD274, ARL4C, ALPK1, MLANA, IGKV2-26, CTLA4

Caption: Potential immune-based treatment options for the treatment of metastatic melanoma. (A) Various immune-based treatment options are available to treat patients harboring metastatic melanoma, including high-dose IL-2, tumor-infiltrating lymphocytes (TIL), lymphokine-activated killer cells (LAK), and TCR-transgenic T cells directed against specific melanoma-associated antigens such as MART-1. More recently, immune checkpoint blockade using antagonistic monoclonal antibodies directed against PD-1 and CTLA-4, as well as specific molecular targeting of BRAFV600E, have been employed. These strategies have had varying degrees of success in the treatment of metastatic melanoma. (B) Potential mechanisms of melanoma resistance to T cell-based therapy. Various inherent (primary) or acquired (secondary) mechanisms have been implicated in the resistance of melanoma to T cell-based therapies. These resistance mechanisms may include deregulation of apoptotic machinery, favoring an anti-apoptotic phenotype to melanomas, loss of PTEN, and constitutive activation of the AKT signaling transduction pathway, leading to melanoma survival. Loss of the β2M component HAL A2.1, downregulation (internalization) or shedding of the MHC complex, or loss of TAA (such as MART-1) will render melanomas unrecognized by T cells. For additional information, refer to the text.
Paper: Molecular Analysis of Elements of Melanoma Insensitivity to TCR-Engineered Adoptive Cell Therapy. Ali R. Jazirehi. Int J Mol Sci. 2021 Nov;22(21):11726. PMC8584081, F1a
Pathway figure: Molecular Analysis of Elements of Melanoma Insensitivity to TCR-Engineered Adoptive Cell Therapy
